Pathway figure: Sensitivity Analysis of Intracellular Signaling Pathway Kinetics Predicts Targets for Stem Cell Fate Control
Paper: Sensitivity Analysis of Intracellular Signaling Pathway Kinetics Predicts Targets for Stem Cell Fate Control. Alborz Mahdavi, et al. PLoS Comput Biol. 2007 Jul;3(7):e130. PMC1913098, F1
Possible Homo sapiens genes, matched automatically to the figure's text: LIF, LIFR, SOCS3, STAT3, PIAS3
Possible Mus musculus genes, matched automatically to the figure's text: Lif, Sh2, Socs3, Stat3, Pias3

Caption: Closed arrows indicate biochemical reactions, open arrows show transport such as transport into nuclear compartment, and double arrows indicate reversibility. All surface receptors and complexes are internalized similarly, internalized complexes are degraded, and new receptors are constitutively produced. Color-coded dots next to kinetic parameters correspond to grouping of parameters from as explained in text.
